Regulon: znR regulon
Organism: Corynebacterium glutamicum ATCC 13032
Source: Abasy Atlas
Regulator gene: cg2500

Repressed targets (2):
- zur (cg2502), ferric uptake regulation protein: weak evidence
- znR (cg2500), ArsR family transcriptional regulator: weak evidence
